A biochemical reaction

Equation
3'-Phosphoadenylyl sulfate + Dehydroepiandrosterone <=> Adenosine 3',5'-bisphosphate + Dehydroepiandrosterone sulfate

Compounds
* 3'-Phosphoadenylyl sulfate (C00053, C10H15N5O13P2S)
* Adenosine 3',5'-bisphosphate (C00054, C10H15N5O10P2)
* Dehydroepiandrosterone (C01227, C19H28O2)
* Dehydroepiandrosterone sulfate (C04555, C19H28O5S)

Substrate-product pairs
* 3'-Phosphoadenylyl sulfate / Adenosine 3',5'-bisphosphate (RC00007)
* Dehydroepiandrosterone / Dehydroepiandrosterone sulfate (RC00231)

Pathways
* Steroid hormone biosynthesis (map00140)
* Metabolic pathways (map01100)

This reaction is 3'-phosphoadenylylsulfate:alcohol sulfotransferase.
KEGG reaction R03405

Enzymes
* alcohol sulfotransferase (EC 2.8.2.2)

Orthologs
* alcohol sulfotransferase (SULT2B, K01015): human SULT2B1
